2-acylphloroglucinol 4-prenyltransferase
KEGG ortholog K21590
Symbol: PT1L
EC: 2.5.1.136

[Reactions catalysed]
  Dimethylallyl diphosphate + 2-Acylphloroglucinol <=> Diphosphate + 2-Acyl-4-prenylphloroglucinol (R11609)

[Functional classification]
  KEGG Orthology (KO) > Not Included in Pathway or Brite > Unclassified: metabolism > Enzymes with EC numbers
  Enzymes > 2. Transferases > 2.5  Transferring alkyl or aryl groups, other than methyl groups > 2.5.1  Transferring alkyl or aryl groups, other than methyl groups (only sub-subclass identified to date) > 2.5.1.136  2-acylphloroglucinol 4-prenyltransferase

[References]
  Tsurumaru Y et al. HlPT-1, a membrane-bound prenyltransferase responsible for the biosynthesis of bitter acids in hops. Biochem Biophys Res Commun 417:393-8 (2012) doi:10.1016/j.bbrc.2011.11.125
  Li H et al. A heteromeric membrane-bound prenyltransferase complex from hop catalyzes three sequential aromatic prenylations in the bitter acid pathway. Plant Physiol 167:650-9 (2015) doi:10.1104/pp.114.253682
